MNXR180718: acyl-CoA: diacylglycerol acyltransferase (18:1(11Z))

Reaction: 1,2-Diacyl-sn-glycerol (1,2-di-(11Z)-octadecenoyl, 18:1(11Z)/18:1(11Z)) (MNXM145577) + (11Z)-octadecenoyl-CoA (MNXM728520) = TG(18:1(11Z)/18:1(11Z)/18:1(11Z)) (MNXM146241) + CoA (MNXM727276)
Not balanced or not checked.
Compounds:
- 1,2-Diacyl-sn-glycerol (1,2-di-(11Z)-octadecenoyl, 18:1(11Z)/18:1(11Z)) (MNXM145577; biggM:12dgr18111Z18111Z)
- (11Z)-octadecenoyl-CoA (MNXM728520; chebi:75121), C39H64N7O17P3S, charge -4, SMILES CCCCCC/C=C\CCCCCCCCCC(=O)SCCNC(=O)CCNC(=O)[C@H](O)C(C)(C)COP(=O)([O-])OP(=O)([O-])OC[C@H]1O[C@@H](N2C=NC3=C2N=CN=C3N)[C@H](O)[C@@H]1OP(=O)([O-])[O-]
- TG(18:1(11Z)/18:1(11Z)/18:1(11Z)) (MNXM146241; chebi:171447), C57H104O6, charge 0, SMILES CCCCCC/C=C\CCCCCCCCCC(=O)OCC(COC(=O)CCCCCCCCC/C=C\CCCCCC)OC(=O)CCCCCCCCC/C=C\CCCCCC
- CoA (MNXM727276; chebi:57287), C21H32N7O16P3S, charge -4, SMILES CC(C)(COP(=O)([O-])OP(=O)([O-])OC[C@H]1O[C@@H](N2C=NC3=C2N=CN=C3N)[C@H](O)[C@@H]1OP(=O)([O-])[O-])[C@@H](O)C(=O)NCCC(=O)NCCS

The same reaction in each source database:
- ModelSEED rxn34819 (acyl-CoA: diacylglycerol acyltransferase (18:1(11Z)); R_ACOADAGAT18111Z18111Z18111Z): 1,2-Diacyl-sn-glycerol (1,2-di-(11Z)-octadecenoyl, 18:1(11Z)/18:1(11Z)) + (11Z)-octadecenoyl-coa = CoA + Triacylglycerol (18:1(11Z)/18:1(11Z)/18:1(11Z))
